Regulon: Fur regulon
Organism: Desulfovibrio desulfuricans G20
Source: RegPrecise 3
Regulator type: Transcription factor
Regulation mode: repressor
Size: 50 genes in 21 operons
Method: comparative genomics reconstruction; positions are relative to the first gene's start codon
Biological process: Iron homeostasis
Effector: Iron ion, (Fe2+)
Regulator family: FUR
Regulator locus tag: Dde_2676
Regulog: Fur - Desulfovibrionales

Regulated operons:
Operon bfr
  Sites: CTGACTTTCGTCATCAC at -120 (score 3.7); ATGTCATTGAAGTTCTG at 34 (score 3.6)
  bfr (Dde_0133): Bacterioferritin
Operon fur3
  Site: ATGAAAATAATTTTCAT at -76 (score 5.3)
  fur3 (Dde_0753): ferric uptake regulation protein
Operon Dde_2152-Dde_2153-Dde_2154-Dde_2155-Dde_2156-Dde_2157
  Sites: ATGAGTTTCAGAATCAA at -48 (score 4.7); TTCAGAATCAAAATCAA at -42 (score 4.5)
  Dde_2152: hypothetical protein
  Dde_2153: transport protein TolQ-like
  Dde_2154: biopolymer transport protein (ExbB)-like
  Dde_2155: biopolymer transport protein (ExbD2)
  Dde_2156: TonB-like
  Dde_2157: TPR repeat-containing protein
Operon Dde_0447-Dde_0448-Dde_0449-oppC-Dde_0451-Dde_0452-Dde_0453-Dde_0454-Dde_0455-Dde_0456-Dde_0457
  Site: TTGAAAATGAGACTCAT at -34 (score 4.8)
  Dde_0447: TonB dependent receptor domain-containing protein
  Dde_0448: ABC transporter, periplasmic substrate-binding protein
  Dde_0449: putative peptide transport system permease protein
  oppC (Dde_0450): putative peptide transport system permease protein
  Dde_0451: ATPase
  Dde_0452: hypothetical protein
  Dde_0453: biopolymer transport proteins-like
  Dde_0454: biopolymer transport proteins-like
  Dde_0455: biopolymer transport protein (ExbD2)
  Dde_0456: TonB-like
  Dde_0457: TPR repeat-containing protein
Operon pqqL-Dde_0445-Dde_0446
  Sites: ATGAAAATAAATTTCAT at -55 (score 5.2); ATAAATTTCATTTTCAT at -49 (score 5.1)
  pqqL (Dde_0444): M16 family peptidase putative
  Dde_0445: ATPase
  Dde_0446: hypothetical protein
Operon fld
  Sites: TTGACAATGAATTTCAT at -262 (score 5.6); ATGAATTTCATTTTCAC at -256 (score 5.4)
  fld (Dde_3667): Flavodoxin, iron-repressed
Operon feoA-Dde_2672
  Site: TTGACAATCATTCTCAT at -53 (score 5.2)
  feoA (Dde_2673): ferrous iron transporter component feoA
  Dde_2672: hypothetical protein
Operon feoA-feoB
  Sites: ATGAGAAGGATTTTCAA at -64 (score 4.8); AGGATTTTCAATTTCAC at -58 (score 4.7)
  feoA (Dde_2670): Ferrous iron transport protein A
  feoB (Dde_2669): Ferrous iron transport protein B
Operon hdd
  Site: GTGATATTGAAATTCTT at -106 (score 4.8)
  hdd (Dde_1151): GAF domain/HD domain protein
Operon Dde_0283-Dde_0282
  Sites: TTGACATTGATTTTCAT at -83 (score 5.8); TTGATTTTCATTTTCAC at -77 (score 5.5)
  Dde_0283: hypothetical protein
  Dde_0282: Tetratricopeptide TPR_2 repeat protein
Operon Dde_1312
  Site: TTGACATCGATTCTCAA at -126 (score 4.7)
  Dde_1312: mercuric transport protein periplasmic component
Operon gdp-Dde_3047-Dde_3046-Dde_3045
  Sites: TTGATTTTGAGTTTCAT at -121 (score 5.4); TTGAGTTTCATATTCAT at -115 (score 5.4)
  gdp (Dde_3048): diguanylate cyclase
  Dde_3047: serine phosphatase
  Dde_3046: hypothetical protein
  Dde_3045: Fe-S OXIDOREDUCTASE (1.8.-.-)
Operon Dde_2805-Dde_2806-Dde_2807
  Sites: TTGAAAGTGAATTTCAA at -190 (score 5.4); GTGAATTTCAATTACAA at -184 (score 4.7)
  Dde_2805: prophage antirepressor-like
  Dde_2806: rha protein, phage phi-80
  Dde_2807: nuclease (SNase domain protein)
Operon pep-fur
  Sites: CTGGTTTTCATTATCAT at -284 (score 4.6); TTCAGACTGGTTTTCAT at -280 (score 4.1)
  pep (Dde_2677): metalloprotease, iron-related
  fur (Dde_2676): Ferric uptake regulator, Fur family
Operon Dde_1733
  Sites: TTGAAAGTGAATTTCAA at -29 (score 5.4); GTGAATTTCAATTACAA at -23 (score 4.7)
  Dde_1733: hypothetical protein
Operon Dde_1609-Dde_1608
  Sites: GCGAAAATGATTTTCAA at -185 (score 4.7); ATGATTTTCAATGTCAA at -179 (score 5.2)
  Dde_1609: amino acid adenylation
  Dde_1608: amino acid adenylation
Operon copA
  Site: TTGAGAATCGATGTCAA at -31 (score 4.4)
  copA (Dde_1313): Lead, cadmium, zinc and mercury transporting ATPase (EC 3.6.3.3) (EC 3.6.3.5); Copper-translocating P-type ATPase (EC 3.6.3.4)
Operon Dde_0483-Dde_0484-Dde_0485
  Sites: CTGAAATTGGTTTTCAA at -100 (score 4.9); TTGGTTTTCAATATCAG at -94 (score 4.6); TTGAAAATGAAATTTAT at -31 (score 4.9)
  Dde_0483: ATPase
  Dde_0484: hypothetical protein
  Dde_0485: hypothetical protein
Operon Dde_3146
  Sites: ATGAAAATGAATCGTTT at -105 (score 3.4); CTGATGATGAAATTCTT at -56 (score 4.2); ATGAAATTCTTTATCGA at -50 (score 4.6)
  Dde_3146: hypothetical protein
Operon Dde_1611
  Sites: CAGAAAATAATATTCTG at -122 (score 3.4); TTGACATTGAAAATCAT at -64 (score 5.4); TTGAAAATCATTTTCGC at -58 (score 5)
  Dde_1611: Transcriptional regulator, AraC family
Operon Dde_1239
  Sites: ACAATAACGAAATTCAT at -97 (score 3.6); ACGAAATTCATTATCAT at -91 (score 5); TTCATTATCATAATGTG at -85 (score 3.4); GTGGGTTTCATTGTGAT at -71 (score 3.5)
  Dde_1239: hypothetical protein
